(4Z)-Hexadec-4-enoyl-[acyl-carrier protein]
KEGG compound C21114

Reactions
- Hexadecanoyl-[acp] + 2 Reduced ferredoxin + Oxygen + 2 H+ <=> (4Z)-Hexadec-4-enoyl-[acyl-carrier protein] + 2 Oxidized ferredoxin + 2 H2O (R11108, EC 1.14.19.11)
